SynGO synapse annotation of Mtor
GO-CAM causal activity model. Organism: Rattus norvegicus.
Rationale: mTOR siRNA transfection reduced mTOR (Fig. 8I) and phospho-p70S6K (Fig. 8J) in dendrites upon BDNF treatment in cortical cultures. Figure 8L shows the intensity of red fluorescence, which reflects phospho-S6K signal, in each dendrite that is measured. In Figure 9 the authors analysed phosph-4EBP levels in isolated dendrites. Even in isolated dendrites, BDNF increased and rapamycin decreased the levels of phosphorylated 4EBP (Fig. 9A-F), indicating the local activation of mTOR-dependent translation in dendrites. 14/11/2017 Pim - The BDNF-induced activation of protein translation is rapamycin-sensitive. Rapamycin is an antagonist of mTOR. - The phospho state of 4EBP1 is used as a readout of the efffect of mTOR on protein translation.\ - Literal: "BDNF increased protein synthesis in the synaptoneurosomes, a concentrated fraction of presynaptic and postsynaptic components prepared from rat brain" --> shows synaptic context. Experimental description: Cortical neuronal cultured prepared at E17 and used for experiments at DIV10-14 (From Takei et al., 1998) 14/11/2017 Pim - Species of the neuronal culture not stated in the paper. Species traced back to rat via PMID:15525761 referenced in the M&M section: "Briefly, cerebral cortices were removed from 17-day-old embryonic rat fetuses and dissociated using trypsin/DNase I."
Gene products: Mtor

Annotated activities:
1. activity of Mtor [RNAi, cell fractionation, cell-based assay, confocal microscopy, immunodetection assay, pharmacological assay, qualitative western immunoblotting: PMID 15525761]
   part of: regulation of translation at synapse, modulating synaptic transmission (occurs in cerebral cortex) [PMID 15525761]